One subsystem of OptFlux repository model iJW145, a genome-scale metabolic model of Mycoplasmoides pneumoniae M129: 5 reactions and 5 genes.
The model file names no subsystems; reactions are grouped by the subsystem or pathway that their identifiers have in BiGG, VMH, KEGG or MetaCyc, so a group may be only a fragment of its pathway.

1. fructose-1-phosphate kinase
   D-Fructose 1-phosphate + ATP -> D-Fructose 1,6-bisphosphate + H+ + ADP  (cytosol)
   Genes: MPN079

2. MANpts
   Phosphoenolpyruvate [cytosol] + D-Mannose [extra_organism] -> Pyruvate [cytosol] + D-Mannose 6-phosphate [cytosol]
   Genes: MPN078

3. D-Mannose-6-phosphate ketol-isomerase
   D-Mannose 6-phosphate <-> D-Fructose 6-phosphate  (cytosol)

4. MNLpts
   Mannitol [extra_organism] + Phosphoenolpyruvate [cytosol] -> D-Mannitol 1-phosphate [cytosol] + Pyruvate [cytosol]
   Genes: MPN651 and MPN653

5. D-Fructose 1-phosphate D-glyceraldehyde-3-phosphate-lyase
   D-Fructose 1-phosphate -> Dihydroxyacetone phosphate + D-Glyceraldehyde  (cytosol)
   Genes: MPN025

Subsystem: Fructose and mannose metabolism